Pathway figure: Decoding CD24: Roles of chemoradiotherapy resistance and potential as therapeutic targets
Paper: Decoding CD24: Roles of chemoradiotherapy resistance and potential as therapeutic targets. YU HONG, et al. Oncol Res. 2025;33(6). PMC12144611, F3
Text mining of the figure suggests these Homo sapiens genes: CD24, STAT3, CDH1, PTEN, GIT2, ARF6

Caption: Intrinsic mechanisms in CD24-mediated chemoradiotherapy resistance. (A) p38 MAPK pathway. In the CD24-dependent MAPK pathway, the sustained activation of the ERK and p38 MAPK genes promotes the expression of the Bcl-2, which in turn enhances the drug resistance and migration capabilities of tumor cells. (B) STAT3 pathway. The expression of CD24 can activate the phosphorylation of STAT3, inhibit E-cadherin, and regulate EMT, which leads to the loss of intercellular adhesion in tumor tissue and promotes tumor metastasis. (C) PI3K-AKT pathway. CD24 facilitates chemoresistance in cancer cells by recruiting PTEN to the lipid raft domain and activating autophagy through the PTEN/AKT/mTORC1 signaling pathway. (D) The activation of the Hippo signaling enhances the activity of transcription factors YAP and TEAD, promoting the expression of the CD24 gene. High expression of CD24 competitively binds to GIT2 with Arf-6, increasing the stability of Arf6/GTP, activating the downstream ERK pathway, and promoting tumor cell metastasis and macrophage phagocytosis. Figure created with BioRender.com
